Analysis of protein–protein interaction
Differential Expression of Antioxidant and Oxidant Pathways in Chronic Rhinosinusitis Without Nasal Polyps. Yih-Jeng Tsai, et al. Antioxidants (Basel). 2025 Nov;14(11). PMC12649171, F7

Analysis of protein–protein interaction. The 10 and 6 distinct DEGs of CRSsNP and -wNP obtained from the Venn diagram were subjected to analysis by the STRING Database (Version 12.0) for determining the protein–protein interactions. The explanation of the nodes, lines, and edges in the interaction network is provided. The circles highlighting the proteins located in the core cluster/network of the interactions suggest an antidefense pathway in CRSsNP but a prooxidant and inflammatory pathway in CRSwNP

Automatic matches of the figure's words to Homo sapiens gene names (unchecked): TXNRD1, GCLC, PRDX5, SLC7A11, GPX2, TXN, BAG2, DUOX1, TTN, FTH1, PDLIM1, PTGS2, NCOA7, CYBB, MPO
